Glycolysis
Glycolysis in polycystic ovary syndrome: pathogenesis and treatment. Liwei Xing, et al. J Ovarian Res. 2025;18(NA). PMC12751162, F1

Mechanism of glycolysis. A: Enzymes that catalyse glycolysis are present in the cytoplasm. Glycolysis can occur under both anaerobic and aerobic conditions. In anaerobic environments, lactate is the final end product. Under aerobic conditions, pyruvate, carbon dioxide, and water are produced. The reversal of glycolysis leads to gluconeogenesis. B: The glycolytic pathway plays a crucial role in gynaecology. In granulosa cells, glycolysis-related genes facilitate glucose uptake, thereby promoting glycolysis and providing sufficient ATP and metabolites for oocyte development
